# NMU2 receptor
Class: G protein-coupled receptor
Family: Neuromedin U receptors
Genes: human NMUR2; mouse Nmur2; rat Nmur2

Ligands:
- Endogenous: neuromedin S-33 [NMS] (agonist; pIC50 9.2; human; PMID 15635449)
- Endogenous: neuromedin S-33 [NMS] (agonist, full agonist; pEC50 10.0; human; PMID 15635449)
- Endogenous: neuromedin U-25 [NMU] (agonist; pKi 9.6; human; PMID 15292653)
- Endogenous: neuromedin U-25 [NMU] (agonist, full agonist; pEC50 8.4-9.4; human; PMID 10894543, 10899166, 15292653, 15331768)
- CPN-116 (agonist, selective; pEC50 8.2; human; PMID 24999562)
- CPN-219 (agonist, selective; pEC50 8.7; human; PMID 32247748)
- HAS-NMU (agonist, full agonist; pEC50 8.5-9.0; human; PMID 24222478)
- NM4-C16 (agonist, full agonist; pIC50 6.1; human; PMID 26204509)
- NY0116 (agonist, selective; pEC50 8.8; human; PMID 30151213)
- PEG40-NMU (agonist, full agonist; pEC50 7.0-8.0; human; PMID 22771182)
- [125I]neuromedin U-23 (rat) (agonist; pKd 9.1; human; PMID 10899166)
- [125I]neuromedin U-25 (human) (agonist; pKd 9.8; human; PMID 15292653, 15331768)
- [125I]neuromedin U-8 (pig) (agonist; pKd 9.1; human; PMID 10899166)
- compound 6b [PMID: 24999562] (agonist, full agonist; pEC50 8.0-9.0; human; PMID 24999562)
- compound NRA 4 [PMID: 25262941] (agonist, full agonist; pEC50 4.8; human; PMID 25262941)
- neuromedin U-23 [Nmu] (agonist; pKi 9.7; human; PMID 15292653)
- neuromedin U-23 [Nmu] (agonist, full agonist; pEC50 8.5-9.3; human; PMID 10894543, 10899166, 15292653)
- neuromedin U-25 [NMU] (agonist; pKi 9.9; human; PMID 15292653)
- neuromedin U-25 [NMU] (agonist, full agonist; pEC50 8.6-9.0; human; PMID 10894543, 10899166, 15292653)
- neuromedin U-8 [NMU] (agonist; pKi 8.1; human; PMID 15292653)
- neuromedin U-8 [NMU] (agonist; pKi 9.3; human; PMID 15292653)
- neuromedin U-8 [NMU] (agonist, full agonist; pEC50 8.5-9.5; human; PMID 10894543, 10899166, 15292653)
- R-PSOP (antagonist; pKB 7.0; human; PMID 19369576)